# PTPRA
Organism: Homo sapiens
Protein name: Receptor-type tyrosine-protein phosphatase alpha

Ligands in cell-cell communication lists:
1. NCAM1 (Neural cell adhesion molecule 1): listed by CellTalkDB, EMBRACE (via LIANA), LIANA consensus, LRdb, OmniPath ligrecextra, Ramilowski 2015, iTALK; putative; PMID 32196115
2. CALM1 (Calmodulin-1): listed by CellTalkDB, LIANA consensus, LRdb, OmniPath ligrecextra, iTALK; PMID 32196115, 10893241
3. SPTAN1 (Spectrin alpha chain, non-erythrocytic 1): listed by CellTalkDB, LIANA consensus, LRdb, OmniPath ligrecextra; PMID 32196115
4. SPTBN2 (Spectrin beta chain, non-erythrocytic 2): listed by CellTalkDB, LIANA consensus, LRdb, OmniPath ligrecextra; PMID 32196115
5. GAS1 (Growth arrest-specific protein 1): listed by ConnectomeDB2025, ICELLNET v2; PMID 36178190
6. PTPRF (Receptor-type tyrosine-protein phosphatase F): listed by NicheNet v1; predicted
7. PTPRM (Receptor-type tyrosine-protein phosphatase mu): listed by NicheNet v1; predicted